Teaching from classic papers: Hill's model of muscle contraction (CellML model, repository ModelEngineering/ExplorerSB)

Publication: PMID 16709736

This CellML model runs in both PCEnv and COR to reproduce the published results. The units have been checked and they are consistent.
ABSTRACT: A. V. Hill's 1938 paper "The heat of shortening and the dynamic constants of muscle" is an enduring classic, presenting detailed methods, meticulous experiments, and the model of muscle contraction that now bears Hill's name. Pairing a simulation based on Hill's model with a reading of his paper allows students to follow his thought process to discover key principles of muscle physiology and gain insight into how to develop quantitative models of physiological processes. In this article, the experience of the author using this approach in a graduate biomedical engineering course is outlined, along with suggestions for adapting this approach to other audiences.
Teaching from classic papers: Hill's model of muscle contraction, J.W. Holmes, 2006, Advances in Physiology Education, 30, 67-72. PubMed ID: 16709736

Component contraction
  values: a = 37.24 mNpermmsq, b = 0.325 pms, Po = 144.9 mNpermmsq, alpha = 1449.03 mNpermmsq, L_se_o = 0.3, L_ce = 0.7
  v = (-b) * (Po - P) / (P + a)
  L_se = L - L_ce
  L = {1 if time <= 1; 0.92 if time > 1 and time < 5; otherwise 0.9}
  d(L_ce)/dtime = v
  P = alpha * (L_se - L_se_o)